CYP7A1 (cytochrome P450, family 7, subfamily A, polypeptide 1)
Signalling relations curated in SPIKE. Organism: Homo sapiens.

Upstream: FOXM1 regulates (effect not stated) CYP7A1 by transcription regulation [Ho Sui 2005, PMID 15933209]
Upstream: FOXA2 regulates (effect not stated) CYP7A1 by transcription regulation [Krivan 2001, PMID 11544200]
Upstream: HNF4A regulates (effect not stated) CYP7A1 by transcription regulation [Krivan 2001, PMID 11544200] [Ho Sui 2005, PMID 15933209] [Crestani 1998, PMID 9799805]